MNXR172552: reaction in the MetaNetX namespace

Reaction: Enzyme-Retinoate complex = CYP26A1 + all-trans-retinoate
Not balanced or not checked.
Compounds:
- Enzyme-Retinoate complex (MNXM1099999; sabiorkM:30581)
- CYP26A1 (MNXM1100000; sabiorkM:30582)
- all-trans-retinoate (MNXM1364381; chebi:35291), C20H27O2, charge -1, SMILES CC1=C(/C=C/C(C)=C/C=C/C(C)=C/C(=O)[O-])C(C)(C)CCC1

The same reaction in each source database:
- SABIO-RK 14719: Retinoate + CYP26A1 = Enzyme-Retinoate complex
